Pinealocytes
Organism: Homo sapiens
Source: PanglaoDB, cell type

Members (24):
- AANAT, ADRA1B, ADRB1, ASMT, CACNA1F, CHRNA3, CHRNB4, CNGA1, CNGB1, CREM, CRX, DRD4, GNG13, GNGT1, GNGT2, NEUROD1, PDE10A, PDE6B, PDE6C, PMEPA1, ROM1, SAG, SLC6A6, TPH1